KLK7: pathway-derived functional interactions
Reactome functional interaction network. Organism: Homo sapiens.

KLK7 acts on [catalysis] CDH1.